# methanophenazine hydrogenase, large subunit
KEGG ortholog K14068
Symbol: vhoA, vhtA
EC: 1.12.98.3

## Reactions catalysed
Methanophenazine + Hydrogen <=> Dihydromethanophenazine (R09095)

## Functional classification
KEGG Orthology (KO) > Not Included in Pathway or Brite > Unclassified: metabolism > Enzymes with EC numbers
Enzymes > 1. Oxidoreductases > 1.12  Acting on hydrogen as donor > 1.12.98  With other, known, physiological acceptors > 1.12.98.3  Methanosarcina-phenazine hydrogenase

## Cross-references
COG: COG0374
GO: 0051911
TC: 3.D.7.1

## References
Deppenmeier U. Different structure and expression of the operons encoding the membrane-bound hydrogenases from Methanosarcina mazei Go1. Arch Microbiol 164:370-6 (1995) PMID:8572889
Thauer RK et al. Methanogenic archaea: ecologically relevant differences in energy conservation. Nat Rev Microbiol 6:579-91 (2008) doi:10.1038/nrmicro1931
